Protein lipoylation via endogenous pathway in Rhodopseudomonas palustris (strain BisA53)

Class: Protein modification

Sub-pathway: protein N(6)-(lipoyl)lysine from octanoyl-[acyl-carrier-protein]
Step 1 of 2: Octanoyltransferase, gene lipB (RPE_3436), UniProt Q07L16, EC 2.3.1.181
  octanoyl-[ACP] + L-lysyl-[protein] = N(6)-octanoyl-L-lysyl-[protein] + holo-[ACP] + H(+) [RHEA:17665]
  Location: Cytoplasm
  Function: Catalyzes the transfer of endogenously produced octanoic acid from octanoyl-acyl-carrier-protein onto the lipoyl domains of lipoate-dependent enzymes. Lipoyl-ACP can also act as a substrate although octanoyl-ACP is likely to be the physiological substrate.
  Evidence for the pathway: by sequence model
Step 2 of 2: Lipoyl synthase, gene lipA (RPE_2752), UniProt Q07MZ5, EC 2.8.1.8
  [[Fe-S] cluster scaffold protein carrying a second [4Fe-4S](2+) cluster] + N(6)-octanoyl-L-lysyl-[protein] + 2 oxidized [2Fe-2S]-[ferredoxin] + 2 S-adenosyl-L-methionine + 4 H(+) = [[Fe-S] cluster scaffold protein] + N(6)-[(R)-dihydrolipoyl]-L-lysyl-[protein] + 4 Fe(3+) + 2 hydrogen sulfide + 2 5'-deoxyadenosine + 2 L-methionine + 2 reduced [2Fe-2S]-[ferredoxin] [RHEA:16585]
  Cofactors: [4Fe-4S] cluster
  Location: Cytoplasm
  Evidence for the pathway: by sequence model
